CXCL11: innate immunity interactions
Curated in InnateDB. Organism: Homo sapiens.

CXCL11 physically associates with CXCR3 (physical association; CXCR3 DNA). detection by mass spectrometry, keratinocyte, PMID 10233762
CXCL11 physically associates with CXCR3 (physical association; CXCR3 DNA). nuclear magnetic resonance, PMID 15273303; saturation binding, epithelial cell, embryonic kidney cell line, PMID 9625760; competition binding, endothelial cell, mammary gland, PMID 12782716